MNXR145747: Nitrous oxide reductase (nadh)

Reaction: NADH (MNXM10) + H(+) (MNXM1) + nitrous oxide (MNXM738430) = N2 (MNXM51036) + NAD(+) (MNXM8) + H2O (WATER)
Mass and charge balanced.
Compounds:
- NADH (MNXM10; chebi:57945), C21H27N7O14P2, charge -2, SMILES NC(=O)C1=CN([C@@H]2O[C@H](COP(=O)([O-])OP(=O)([O-])OC[C@H]3O[C@@H](N4C=NC5=C4N=CN=C5N)[C@H](O)[C@@H]3O)[C@@H](O)[C@H]2O)C=CC1
- H(+) (MNXM1; mnx:PROTON), H, charge 1, SMILES [H+]
- nitrous oxide (MNXM738430; chebi:17045), N2O, charge 0, SMILES N#[N+][O-]
- N2 (MNXM51036; chebi:17997), N2, charge 0, SMILES N#N
- NAD(+) (MNXM8; chebi:57540), C21H26N7O14P2, charge -1, SMILES NC(=O)C1=CC=C[N+]([C@@H]2O[C@H](COP(=O)([O-])OP(=O)([O-])OC[C@H]3O[C@@H](N4C=NC5=C4N=CN=C5N)[C@H](O)[C@@H]3O)[C@@H](O)[C@H]2O)=C1
- H2O (WATER; mnx:WATER), H2O, charge 0, SMILES [H]O[H]
EC numbers: 1.7.99.6 (Transferred entry: 1.7.2.4)

The same reaction in each source database:
- BiGG N2OR (Nitrous oxide reductase (nadh)): H2O H2O + Nicotinamide adenine dinucleotide + Nitrogen = H+ + Nitrous oxide + Nicotinamide adenine dinucleotide - reduced
- ModelSEED rxn11937 (Nitrogen:(NAD) oxidoreductase (N2O-forming)): H2O + NAD + N2 = NADH + H+ + Nitrous oxide
